Reaction: NAD+ + L-Glucose <-> NADH + H+ + L-Glucono-1,5-lactone (SABIO-RK)

Paracoccus laeviglucosivorans: scyllo-inositol 2-dehydrogenase (NAD+) (EC 1.1.1.370), lgdA (K7ZP76). Source: Single amino acid mutation altered substrate specificity for L-glucose and inositol in scyllo-inositol dehydrogenase isolated from Paracoccus laeviglucosivorans (PMID 31842701).
  - L-Glucose + NAD+ => NADH + H+ + L-Glucono-1,5-lactone; rate law Michaelis-Menten; recombinant; pH 9; kcat/Km(L-Glucose) 1330 ± 143.3 M^-1 s^-1, Vmax 0.001667 ± 0.0003167 katal g^-1, concentration(L-Glucose) 0.01 to 0.07 M, Km(L-Glucose) 0.0492 ± 0.0043 M, concentration(NAD+) 0.02 M, kcat 65.83 ± 12.33 s^-1, concentration(unknown compound) 0.01 mg/ml
  - NAD+ + L-Glucose => NADH + H+ + L-Glucono-1,5-lactone